stearoyl alpha-lysolecithin
Mus musculus, Comparative Toxicogenomics Database, MeSH C026564

Interactions in context:
- [LIPC gene mutant form co-treated with LIPG gene mutant form] results in increased abundance of stearoyl alpha-lysolecithin (PMID 24777581)
